MNXR144111: RXN-9130.c

Reaction: 2-oxindole-3-acetate (MNXM1363657) = 1H-Indole-3-acetic acid, 2,3-dihydro-3-hydroxy-2-oxo- (MNXM4577)
Not balanced or not checked.
Compounds:
- 2-oxindole-3-acetate (MNXM1363657; chebi:188445), C10H8NO3, charge -1, SMILES O=C([O-])CC1C(=O)NC2=C1C=CC=C2
- 1H-Indole-3-acetic acid, 2,3-dihydro-3-hydroxy-2-oxo- (MNXM4577; chebi:181565), C10H9NO4, charge 0, SMILES O=C(O)CC1(O)C(=O)NC2=C1C=CC=C2

The same reaction in each source database:
- MetaCyc RXN-9130: 2-oxoindole-3-acetate => 2-(3-hydroxy-2-oxo-1H-indol-3-yl)acetate
- ModelSEED rxn25380 (RXN-9130.c): 2-indolinone-3-acetate = 3-OH-2-oxindole-3-acetate
